Organism: Lactobacillus helveticus (strain DPC 4571)

Sub-pathway: (S)-tetrahydrodipicolinate from L-aspartate
Step 3 of 4: 4-hydroxy-tetrahydrodipicolinate synthase, gene dapA (lhv_0908), UniProt A8YUT3, EC 4.3.3.7
  L-aspartate 4-semialdehyde + pyruvate = (2S,4S)-4-hydroxy-2,3,4,5-tetrahydrodipicolinate + H2O + H(+) [RHEA:34171]
  Location: Cytoplasm
  Function: Catalyzes the condensation of (S)-aspartate-beta-semialdehyde [(S)-ASA] and pyruvate to 4-hydroxy-tetrahydrodipicolinate (HTPA).
  Evidence for the pathway: by sequence model
Step 4 of 4: 4-hydroxy-tetrahydrodipicolinate reductase, gene dapB (lhv_0909), UniProt A8YUT4, EC 1.17.1.8
  (S)-2,3,4,5-tetrahydrodipicolinate + NAD(+) + H2O = (2S,4S)-4-hydroxy-2,3,4,5-tetrahydrodipicolinate + NADH + H(+) [RHEA:35323]
  (S)-2,3,4,5-tetrahydrodipicolinate + NADP(+) + H2O = (2S,4S)-4-hydroxy-2,3,4,5-tetrahydrodipicolinate + NADPH + H(+) [RHEA:35331]
  Location: Cytoplasm
  Evidence for the pathway: by sequence model

Sub-pathway: LL-2,6-diaminopimelate from (S)-tetrahydrodipicolinate (acetylase route)
Step 1 of 3: 2,3,4,5-tetrahydropyridine-2,6-dicarboxylate N-acetyltransferase, gene dapH (lhv_0906), UniProt A8YUT1, EC 2.3.1.89
  (S)-2,3,4,5-tetrahydrodipicolinate + acetyl-CoA + H2O = L-2-acetamido-6-oxoheptanedioate + CoA [RHEA:13085]
  Function: Catalyzes the transfer of an acetyl group from acetyl-CoA to tetrahydrodipicolinate.
  Evidence for the pathway: by sequence model
Step 3 of 3: N-acetyldiaminopimelate deacetylase, gene lhv_0907, UniProt A8YUT2, EC 3.5.1.47
  N-acetyl-(2S,6S)-2,6-diaminopimelate + H2O = (2S,6S)-2,6-diaminopimelate + acetate [RHEA:20405]
  Function: Catalyzes the conversion of N-acetyl-diaminopimelate to diaminopimelate and acetate.
  Evidence for the pathway: by sequence model

Pathway: L-lysine biosynthesis via DAP pathway (amino-acid biosynthesis) in Lactobacillus helveticus (strain DPC 4571).
